Haecon_GEMv05: Oxidative phosphorylation
Organism: Haemonchus contortus
10 reactions and 55 genes.

1. diphosphate phosphohydrolase (MAR03975), EC 3.6.1.1
   H2O + PPi => H+ + 2 Pi  (endoplasmic reticulum)
   Genes: V3C99_010158 or V3C99_016899
   Evidence: PMID 10542310, 16300924

2. diphosphate phosphohydrolase (MAR03977), EC 3.6.1.1
   H2O + PPi => H+ + 2 Pi  (cytosol)
   Genes: V3C99_010158 or V3C99_016899
   Evidence: PMID 10542310, 16300924

3. diphosphate phosphohydrolase (MAR03979), EC 3.6.1.1
   H2O + PPi => H+ + 2 Pi  (peroxisome)
   Genes: V3C99_010158 or V3C99_016899
   Evidence: PMID 10542310, 16300924

4. MAR06911, EC 1.5.5.1
   FADH2 + ubiquinone <=> FAD + ubiquinol  (mitochondria)
   Genes: V3C99_001244 or V3C99_003425 or V3C99_003484 or V3C99_003492 or V3C99_003607 or V3C99_003658 or V3C99_009268 or V3C99_012080 or V3C99_015081
   Evidence: PMID 34428349

5. diphosphate phosphohydrolase (MAR06912), EC 3.6.1.1
   H2O + PPi => H+ + 2 Pi  (mitochondria)
   Genes: V3C99_010158 or V3C99_016899
   Evidence: PMID 10542310, 16300924

6. ATP phosphohydrolase (MAR06916), EC 3.6.1.3, 3.6.1.5, 3.6.3.1, 3.6.3.10, 3.6.3.14, 3.6.3.8, 3.6.3.9, 3.6.4.3, 3.6.4.4, 3.6.4.6, 3.6.4.12, 3.6.4.13
   ADP [mitochondria] + Pi [mitochondria] + 3 H+ [inner mitochondria] => ATP [mitochondria] + 2 H+ [mitochondria] + H2O [mitochondria]
   Genes: V3C99_001405 and V3C99_002578 and V3C99_003469 and V3C99_003864 and V3C99_006686 and V3C99_011137
   Evidence: PMID 2687158

7. NADH:ubiquinone oxidoreductase (MAR06921), EC 1.6.5.3
   5 H+ [mitochondria] + NADH [mitochondria] + ubiquinone [mitochondria] => NAD+ [mitochondria] + ubiquinol [mitochondria] + 4 H+ [inner mitochondria]
   Genes: (V3C99_001889 or V3C99_001890 or V3C99_001891 or V3C99_001896 or V3C99_001897 or V3C99_001898) and V3C99_000296 and V3C99_001956 and V3C99_003835 and V3C99_004492 and V3C99_004594 and V3C99_005034 and V3C99_006374 and V3C99_006399 and V3C99_006507 and V3C99_007060 and V3C99_007662 and V3C99_008877 and V3C99_009973 and V3C99_010815 and V3C99_013879 and V3C99_017241 and V3C99_018979 and V3C99_019117
   Evidence: PMID 27626371, 12611891

8. ferrocytochrome-c:oxygen oxidoreductase (MAR06914), EC 1.9.3.1
   4 ferrocytochrome C [mitochondria] + 8 H+ [mitochondria] + O2 [mitochondria] => 4 ferricytochrome C [mitochondria] + 2 H2O [mitochondria] + 4 H+ [inner mitochondria]
   Genes: (V3C99_001452 or V3C99_001454 or V3C99_001456) and V3C99_000381 and V3C99_002924 and V3C99_004339 and V3C99_005561
   Evidence: PMID 3030416

9. MAR06918, EC 1.10.2.2
   2 ferricytochrome C [mitochondria] + 2 H+ [mitochondria] + ubiquinol [mitochondria] => 2 ferrocytochrome C [mitochondria] + ubiquinone [mitochondria] + 4 H+ [inner mitochondria]
   Genes: (V3C99_009999 or V3C99_010000) and V3C99_003886 and V3C99_006220 and V3C99_010272 and V3C99_015521 and V3C99_019038
   Evidence: PMID 459885

10. CYOOm3i (MAR13081)
   4 ferrocytochrome C [mitochondria] + 7.92 H+ [mitochondria] + O2 [mitochondria] => 4 ferricytochrome C [mitochondria] + 1.96 H2O [mitochondria] + 0.02 O2- [mitochondria] + 4 H+ [inner mitochondria]
   Genes: (V3C99_001452 or V3C99_001454 or V3C99_001456) and V3C99_000381 and V3C99_002924 and V3C99_004339 and V3C99_005561
   Note: This is ROS version of Complex IV, and blocked by default Closed in the default model.